Recent Advances in Molecular Research and Treatment for Melanoma in Asian Populations
Recent Advances in Molecular Research and Treatment for Melanoma in Asian Populations. Soichiro Kado, et al. Int J Mol Sci. 2025 Jun;26(11). PMC12154924, F2

Pathogenic mechanisms and therapeutic targets in melanoma: the figure illustrates the RAS–RAF–MEK–MAPK signaling pathway activated by growth factor receptors, highlighting how specific genetic mutations contribute to melanoma development and how these mutations serve as therapeutic targets for currently available treatments

Automatic matches of the figure's words to Homo sapiens gene names (unchecked): KIT, FGF1, ROS1, MTOR, BRAF
